Pathway: phosphatidylglycerol biosynthesis
Organism: Staphylococcus aureus (strain MW2)

Class: Phospholipid metabolism

Sub-pathway: phosphatidylglycerol from CDP-diacylglycerol
Step 1 of 2: CDP-diacylglycerol--glycerol-3-phosphate 3-phosphatidyltransferase, gene pgsA (MW1166), UniProt P63757, EC 2.7.8.5
  a CDP-1,2-diacyl-sn-glycerol + sn-glycerol 3-phosphate = a 1,2-diacyl-sn-glycero-3-phospho-(1'-sn-glycero-3'-phosphate) + CMP + H(+) [RHEA:12593]
  Location: Cell membrane; Multi-pass membrane protein
  Function: This protein catalyzes the committed step to the synthesis of the acidic phospholipids.
